(-)-4'-demethyl-epipodophyllotoxin biosynthesis

3 reactions in ModelSEED biochemistry, ordered through shared intermediates.

1. unnamed reaction (rxn41267): O2 + 2-Oxoglutarate + Dihydroanhydropodorhizol => H2O + CO2 + Succinate + Deoxypodophyllotoxin. EC 1.14.20.8
2. unnamed reaction (rxn47365): O2 + Deoxypodophyllotoxin + 2 Reduced flavin <=> H2O + 2 H+ + Methanol + 4'-Demethyldeoxypodophyllotoxin + 2 Flavin. EC 1.14.13.M16
3. unnamed reaction (rxn42819): O2 + 4'-Demethyldeoxypodophyllotoxin + Reduced flavin <=> H2O + H+ + Flavin + (-)-4'-demethyl-epipodophyllotoxin. EC 1.14.14.132

Classes: Lignan Biosynthesis; Phenylpropanoid Derivative Biosynthesis; Secondary Metabolite Biosynthesis